PCDHB5
Organism: Homo sapiens
Identifier: Q9Y5E4
Protein name: Protocadherin beta-5

Regulation collected from pathway and interaction resources:
PCDHB5 (Protocadherin beta-5) acts on PCDHB5 [CellChatDB; PMID 32694982, 35253643]

Intercellular roles and location: adhesion, cell adhesion, cell surface, cell surface ligand, extracellular, plasma membrane, plasma membrane transmembrane, receptor, transmembrane, transmembrane predicted